# 4EHP-GIGYF2 co-translational mRNA decay complex, DDX6 variant
Organism: Homo sapiens
Complex Portal accession: CPX-2338

Triggers the co-translational decay of damaged or improperly processed mRNAs and induce decay of mRNAs with disturbed elongation. The RNase helicase DDX6 acts to recruit 4EHP-GIGYF1 to bind the the mRNA molecules.

Gene Ontology: mRNA binding (GO:0003729); pre-mRNA catabolic process (GO:1990261)

Components:
- EIF4E2 (Eukaryotic translation initiation factor 4E type 2, UniProt O60573)
- DDX6 (Probable ATP-dependent RNA helicase DDX6, UniProt P26196)
- GIGYF2 (GRB10-interacting GYF protein 2, UniProt Q6Y7W6)

Evidence: biological system reconstruction evidence based on inference from background scientific knowledge used in manual assertion (ECO:0005547)
References: PMID 28698298, PMID 33053355